Nitrogen metabolism in an organism that the file does not name
Subsystem of OptFlux repository model iCyj826, a genome-scale metabolic model of an organism that the file does not name. It holds 5 reactions and 7 genes.
The model file names no subsystems; reactions are grouped by the subsystem or pathway that their identifiers have in BiGG, VMH, KEGG or MetaCyc, so a group may be only a fragment of its pathway.

reaction | equation | compartment | EC | gene rule | PMID
Nitrite:ferredoxin oxidoreductase | 2 H+ + 2 Reduced ferredoxin + Nitrate -> H2O + 2 Oxidized ferredoxin + Nitrite | cytosol | 1.7.7.2 | Cyan7822_1296 | -
Ammonia:ferredoxin oxidoreductase | 8 H+ + 6 Reduced ferredoxin + Nitrite -> 2 H2O + NH3 + 6 Oxidized ferredoxin | cytosol | 1.7.7.1 | Cyan7822_3569 | -
reduced ferredoxin:dinitrogen oxidoreductase (ATP-hydrolysing) | 16 H2O + 16 ATP + 8 Reduced ferredoxin + N2 -> 2 NH3 + 6 H+ + 16 ADP + 16 Phosphate + 8 Oxidized ferredoxin + H2 | cytosol | 1.18.6.1 | Cyan7822_3677 and Cyan7822_3675 and Cyan7822_3676 | -
Cyanate C-N-lyase | H+ + H2CO3 + Cyanate -> CO2 + Carbamate | cytosol | 4.2.1.104 | Cyan7822_0768 | -
ATP:carbamate phosphotransferase | H+ + ATP + Carbamate <-> ADP + Carbamoylphosphate | cytosol | 2.7.2.2 | Cyan7822_3387 | -